# hsa-miR-1244
Organism: Homo sapiens
Identifier: MIMAT0005896

Regulation collected from pathway and interaction resources:
MEF2D (Myocyte-specific enhancer factor 2D) represses transcription of hsa-miR-1244 [TransmiR; PMID 26355845]